EC 2.8.2.10: Renilla-luciferin sulfotransferase (BRENDA)
MetaCyc pathways: coral bioluminescence

Cormier, M.J.; Hori, K.; Karkhanis, Y.D. Studies on the bioluminescence of Renilla reniformis. VII. Conversion of luciferin into luciferyl sulfate by luciferin sulfokinase (1970), Biochemistry, 9, 1184-1189.
Organisms: Renilla reniformis
Natural substrates and products: Renilla luciferyl sulfate + adenosine 3',5'-bisphosphate <=> Renilla luciferin + 3'-phosphoadenylylsulfate
Substrates and products: enzyme is appparently specific for luciferin, does not exhibit any phenol sulfokinase activity
Metals and ions: Ca2+
Purification: partial

Anderson, J.M.; Hori, K.; Cormier, M.J. A bioluminescence assay for PAP(3',5'-diphosphoadenosine) and PAPS (3'-phosphoadenylyl sulfate) (1978), Methods Enzymol., 57, 244-257.
Organisms: Renilla reniformis
Natural substrates and products: Renilla luciferyl sulfate + adenosine 3',5'-bisphosphate <=> Renilla luciferin + 3'-phosphoadenylylsulfate
Substrates and products: benzyl luciferin + 3'-phosphoadenylylsulfate <=> benzyl luciferyl sulfate + adenosine 3',5'-bisphosphate (fully active analog of coelenterate-type luciferin, equally effective as substrate); benzyl luciferyl sulfate + adenosine 3',5'-bisphosphate <=> benzyl luciferin + 3'-phosphoadenylylsulfate
Stability: activity is labile, can be stabilized by continous presence of 0.05 ml/l 2-mercaptoethanol
Storage: -80°C, requirement of 2-mercaptoethanol in storage buffer, stable for at least several months
Purification: partial

Fallon, T.R.; Li, F.S.; Vicent, M.A.; Weng, J.K. Sulfoluciferin is biosynthesized by a specialized luciferin sulfotransferase in fireflies (2016), Biochemistry, 55, 3341-3344.
Organisms: Ellychnia corrusca, Ignelater luminosus, Photuris, Pyractomena, Photinus pyralis
Protein: LST (A0A173GP47) [Photinus pyralis]
Natural substrates and products: 3'-phosphoadenylyl sulfate + Renilla luciferin <=> adenosine 3',5'-bisphosphate + luciferyl sulfate [Photinus pyralis, Ellychnia corrusca, Ignelater luminosus, Pyractomena, Photuris]
Names used: Lst [Photinus pyralis, Ellychnia corrusca, Ignelater luminosus, Pyractomena, Photuris]; luciferin sulfotransferase [Photinus pyralis, Ellychnia corrusca, Ignelater luminosus, Pyractomena, Photuris]

Nakamura, M.; Suzuki, T.; Ishizaka, N.; Sato, J.; Inouye, S. Identification of 3-enol sulfate of Cypridina luciferin, Cypridina luciferyl sulfate, in the sea-firefly Cypridina (Vargula) hilgendorfii (2014), Tetrahedron, 70, 2161-2168.
Organisms: Vargula hilgendorfii
Natural substrates and products: 3'-phosphoadenylyl sulfate + Cypridina luciferin <=> adenosine 3',5'-bisphosphate + Cypridina luciferyl sulfate; adenosine 3',5'-bisphosphate + Cypridina luciferyl sulfate <=> 3'-phosphoadenylyl sulfate + Cypridina luciferin

Nakamura, M.; Matsuda, K.; Morikawa, T.; Ishizuka, K.; Inouye, S. Efficient conversion to Cypridina luciferin from Cypridina luciferyl sulfate, coupled with enzymatic sulfation of acetic acid (2020), Biochem. Biophys. Res. Commun., 529, 678-684 .
Organisms: Vargula hilgendorfii
Protein: i.e. Vargula hilgendorfii
Natural substrates and products: 3'-phosphoadenylyl sulfate + Renilla luciferin <=> adenosine 3',5'-bisphosphate + luciferyl sulfate
Function: physiological function (in Cypridina (Vargula) hilgendorfii, Cypridina luciferin is converted from Cypridina luciferyl sulfate by a sulfotransferase with adenosine 3',5'-diphosphate (PAP), and is used for the luminescence reaction of Cypridina luciferase. The luminescence activity of crude extracts of Cypridina hilgendorfii is significantly stimulated by the addition of acetic acid. This stimulation may be explained by an efficient supply of PAP from 3'-phosphoadenosine 5'-phosphosulfate (PAPS) catalyzed by the sulfotransferase. Acetic acid acts as a sulfate acceptor from PAPS, followed by forming acetyl sulfate and PAP. The structure of acetyl sulfate is identified using mass spectrometry and it spontaneously decomposed to acetic acid and free sulfate ion in aqueous solutions. This enzymatic conversion from Cypridina luciferyl sulfate to Cypridina luciferin coupled with acetic acid and PAPS by the luciferin sulfotransferase, enzymatic cycling of Cypridina luciferyl sulfate to Cypridina luciferin coupled with acetic acid and PAPS)
Localisation: soluble
pH optimum: 8.5 (assay at)
Temperature optimum: 22-25 °C (assay at)
Purification: partially by gel filtration and ultrafiltration

Nakamura, M.; Matsuda, K.; Nakamura, M.; Yamashita, K.; Suzuki, T.; Inouye, S. Enzymatic conversion of Cypridina luciferyl sulfate to Cypridina luciferin with coenzyme A as a sulfate acceptor in Cypridina (Vargula) hilgendorfii (2019), Photochem. Photobiol., 95, 1376-1386 .
Organisms: Vargula hilgendorfii
Protein: i.e. Vargula hilgendorfii, collected at Chita (Aichi, Japan) on August 4, 2011, and Naruto (Tokushima, Japan) on August 24, 2017
Natural substrates and products: 3'-phosphoadenylyl sulfate + Renilla luciferin <=> adenosine 3',5'-bisphosphate + luciferyl sulfate
Substrates and products: 3'-AMP + luciferyl sulfate -> 3'-AMP sulfate + luciferin; 5'-AMP + luciferyl sulfate -> 5'-AMP sulfate + luciferin; CoA + luciferyl sulfate -> CoA sulfate + luciferin; CoA can act as a sulfate acceptor in the sulfotransferase reaction, and can also competitively inhibit the sulfotransferase. Sulfotransferase(s) in Cypridina specimens can efficiently use CoA, 5'-AMP and 3'-AMP as a sulfate acceptor from Cypridina luciferyl sulfate and produce Cypridina luciferin, similar to the case with PAP. Mass spectral analyses of the sulfated products of 5'-AMP, 3'-AMP, and CoA
Inhibitors (-): CoA (CoA may be the competitive inhibitor against PAP in Cypridina sulfotransferase(s) and can also act as a sulfate acceptor)
Function: physiological function (in the luminous ostracod Cypridina (presently Vargula) hilgendorfii, Cypridina luciferyl sulfate (3-enol sulfate of Cypridina luciferin) is converted to Cypridina luciferin by a sulfotransferase with 3'-phosphoadenosine-5'-phosphate (PAP) as a sulfate acceptor. The resultant Cypridina luciferin is used for the luciferase-luciferin reaction of Cypridina to emit blue light. the addition of CoA to the crude extracts significantly stimulates luminescence intensity. CoA can act as a sulfate acceptor from Cypridina luciferyl sulfate. In addition, the sulfate group of Cypridina luciferyl sulfate is also transferred to adenosine 5'-monophosphate (5'-AMP) and adenosine 3'-monophosphate (3'-AMP) by the sulfotransferase. Other adenosine derivatives of 5'-AMP and 3'-AMP can also act as efficient sulfate acceptors on the millimolar order from Cypridina luciferyl sulfate by the sulfotransferase and they stimulate light emission in crude extracts of Cypridina specimens. ATP, NADH, and NAD+ weakly stimulate the luminescence activity)
Localisation: soluble
pH optimum: 7.5-8.5 (assay at)
Temperature optimum: 22-25 °C (assay at)
Purification: partially by gel filtration and ultrafiltration